Candidate Drosophila melanogaster genes, from OCR of the figure and alias matching: vn, Egfr, spi, rho, htl, ths, pyr, btl, bnl
Candidate Homo sapiens genes, from OCR of the figure and alias matching: EGFR, RHO, HTL

Caption: (A) Schematic of EGFR pathway genes in this study. The EGFR ligands Vein (vn) and Spitz (spi) are synthesized as precursor peptides, which are cleaved to an active form by the protease Rhomboid (rho). These processed ligands are then secreted, and bind the receptor, Egfr. Bound receptor dimers initiate signaling that can activate a number of downstream pathways, most notably ERK and JNK MAP kinase cascades. (B) Schematic of FGFR pathway genes. Two FGFR receptors, Breathless (btl) and Heartless (htl) are activated by separate ligands – Heartless by Pyramus (pyr) or Thysbee (ths), and Breathless by Branchless (bnl). FGFR activation can also initiate multiple downstream signaling pathways, including MAPK cascades.
Paper: EGFR and FGFR Pathways Have Distinct Roles in Drosophila Mushroom Body Development and Ethanol-Induced Behavior. Ian F. G. King, et al. PLoS One. 2014;9(1):e87714. PMC3909204, F1
Pathway figure: EGFR and FGFR Pathways Have Distinct Roles in Drosophila Mushroom Body Development and Ethanol-Induced Behavior
